# general secretion pathway protein D (xcpQ, PA3105)

Organism: Pseudomonas aeruginosa PAO1
Location: Outer Membrane
General function: protein secretion by the type II secretion system, protein secretion
Specific function: protein transporter activity